Pou3f1 (MGI:MGI:101896)
Organism: Mus musculus
Type: Gene Ontology causal activity model

Annotated activities:
- Pou3f1 has DNA binding [direct assay: PMID 12782656]
- Pou3f1 has DNA-binding transcription factor activity, RNA polymerase II-specific [sequence orthology: PMID 9632656]
- Pou3f1 acts causally upstream of or within myelination in peripheral nervous system (occurs in sciatic nerve) [genetic interaction: PMID 12782656]
- Pou3f1 acts causally upstream of or within forebrain development (results in development of embryo) [mutant phenotype: PMID 19527706]
- Pou3f1 acts causally upstream of or within myelination [mutant phenotype: PMID 15282162]
- Pou3f1 acts causally upstream of or within keratinocyte differentiation (occurs in epidermis; results in acquisition of features of keratinocyte) [genetic interaction: PMID 9242494]
- Pou3f1 acts causally upstream of or within Schwann cell development (occurs in sciatic nerve; results in development of myelinating Schwann cell) [mutant phenotype: PMID 12782656]
- Pou3f1 acts causally upstream of or within positive regulation of transcription by RNA polymerase II [sequence orthology: PMID 9632656]
- Pou3f1 acts causally upstream of or within epidermis development (results in development of epidermis) [genetic interaction: PMID 9242494]
- Pou3f1 has sequence-specific DNA binding [sequence orthology: GO_REF:0000008]
Other statements:
- Pou3f1 (located in nucleus (part of embryo ectoderm)) [direct assay: PMID 22992956]
- Pou3f1 (part of transcription regulator complex) [direct assay: PMID 12782656]